Integrated neuroimmune circuits in coronary microvascular disease
Neuro-immune interactions in coronary microvascular disease: mechanisms and therapeutic prospect. Zhao Ge, et al. Front Immunol. 2025;16(NA). PMC12425790, F3

Integrated neuroimmune circuits in coronary microvascular disease. This diagram illustrates how a central inflammatory state, driven by M1 macrophages, is modulated by diverse neural circuits. Pro-inflammatory signals are amplified by sensory neurons of the dorsal root ganglion (DRG), which release substance P (SP) and CGRP, and by the sympathetic nervous system, which uses norepinephrine (NE) and neuropeptide Y (NPY) to promote M1 activation. This is counterbalanced by robust anti-inflammatory mechanisms: the parasympathetic vagus nerve releases acetylcholine (ACh) to suppress TNF-α via the α7nAChR pathway. Notably, microglia in the central nervous system exhibit a dual role, capable of releasing both pro-inflammatory (IL-1β, TNF-α) and anti-inflammatory (IL-4, BDNF) mediators. IL, interleukin; TNF-α, tumor necrosis factor-alpha; DRG, dorsal root ganglion; SP, substance P; CGRP, calcitonin gene-related peptide; NE, norepinephrine; NPY, neuropeptide Y; ACh, acetylcholine; α7nAChR, alpha-7 nicotinic acetylcholine receptor; BDNF, brain-derived neurotrophic factor
